MAPK7 (Homo sapiens): relations recorded in PhosphoSitePlus

MAPK7 controls phosphorylation of DLG1 [PMID 15729360, 19066288, 19307009, 20068231, 20643107, 21983960 and 8 more]; ETS1 [PMID 8552081, 8761310, 12048211, 20361728, 20435626, 21441955 and 5 more]; FOS [PMID 7816602, 16055710, 17018293, 23667255, 26296889, 27014871]; MAP2K5 [PMID 12628002, 19369195, 20071362, 20097925, 21712546, 23312004]; MEF2A [PMID 9858528, 10849446, 38113141]; MEF2C [PMID 9069290, 9384584, 11238956, 12640115, 12826611, 17003042 and 1 more]; MYC [PMID 1651323, 8386367, 10551811, 10866684, 11018017, 11243879 and 96 more]; PML [PMID 18669648, 18707149, 19651622, 20068231, 20071362, 20164059 and 28 more]; SGK1 [PMID 11254654, 15917303, 18691976, 19369195, 25825522, 34655447 and 1 more].
MAPK7 has its phosphorylation controlled by MAP2K5 [PMID 7646528, 11544482, 11739740, 12011113, 12042304, 12628002 and 33 more]; MAPK1 [PMID 12628002, 18669648, 19369195, 19651622, 19664994, 20667468 and 10 more]; MAPK3 [PMID 12628002, 18669648, 19369195, 19651622, 19664994, 20667468 and 10 more]; RPS6KA1 [PMID 12628002, 22267842, 27251275, 30132833, 30586719, 34619528].
MAPK7 has its state changed by MAP2K5 [PMID 7646528, 9790194, 11073940, 11544482, 11739740, 12011113 and 36 more].